Pathway figure: MCM3AP-AS1: An Indispensable Cancer-Related LncRNA
Paper: MCM3AP-AS1: An Indispensable Cancer-Related LncRNA. Xiao Yu, et al. Front Cell Dev Biol. 2021;9:752718. PMC8529123, F2
Candidate Homo sapiens genes, from OCR of the figure and alias matching: CDK4, FOXF2, SENP1, MIR599, ARPP19, CENPF, FOXA1
Candidate Mus musculus genes, from OCR of the figure and alias matching: Cdk4, Foxf2, Senp1, Mir599, Arpp19, Cenpf, Foxa1

Caption: The regulatory molecular mechanisms of the lncRNA MCM3AP-AS1 in CRC, breast cancer, and liver cancer. MCM3AP-AS1 facilitates the expression of SENP1 to attenuate cell proliferation and colony formation by sponging miR-193a-5p in CRC. MCM3AP-AS1 promotes the expression of FOXF2 to inhibit cell proliferation by sponging miR-19a-3p in CRC. It also promotes the cell cycle by activating the miR-545/CDK4 pathway. MCM3AP-AS1 inhibits ARPP19 levels by sponging miR-599 in colorectal cancer.
